Glucose 6-phosphatases, catalytic
Organism: Homo sapiens
Source: HGNC, mainclass

Members (3):
- G6PC1, G6PC2, G6PC3